MNXR184582: alcohol O-acetyltransferase

Reaction: ethanol (MNXM1108092) + propanoyl-CoA (MNXM1364266) = ethyl propanoate (MNXM17597) + CoA (MNXM727276)
Mass and charge balanced.
Compounds:
- ethanol (MNXM1108092; chebi:16236), C2H6O, charge 0, SMILES CCO
- propanoyl-CoA (MNXM1364266; chebi:57392), C24H36N7O17P3S, charge -4, SMILES CCC(=O)SCCNC(=O)CCNC(=O)[C@H](O)C(C)(C)COP(=O)([O-])OP(=O)([O-])OC[C@H]1O[C@@H](N2C=NC3=C2N=CN=C3N)[C@H](O)[C@@H]1OP(=O)([O-])[O-]
- ethyl propanoate (MNXM17597; chebi:41330), C5H10O2, charge 0, SMILES CCOC(=O)CC
- CoA (MNXM727276; chebi:57287), C21H32N7O16P3S, charge -4, SMILES CC(C)(COP(=O)([O-])OP(=O)([O-])OC[C@H]1O[C@@H](N2C=NC3=C2N=CN=C3N)[C@H](O)[C@@H]1OP(=O)([O-])[O-])[C@@H](O)C(=O)NCCC(=O)NCCS
EC numbers: 2.3.1.84 (alcohol O-acetyltransferase)

The same reaction in each source database:
- MetaCyc RXN-18670: propanoyl-CoA + ethanol => ethyl propanoate + coenzyme A
- ModelSEED rxn42391: Propionyl-CoA + Ethanol = CoA + ethyl propanoate
